Pathway figure: Pathway analysis illustrating the link between PM2.5-associated miRNAs in extracellular vesicles and biological pathways related to cardiovascular disease
Paper: Ambient particulate matter and microRNAs in extracellular vesicles: a pilot study of older individuals. Rodosthenis S. Rodosthenous, et al. Part Fibre Toxicol. 2016;13:13. PMC4782360, F3
Automatic matches of the figure's words to Homo sapiens gene names (unchecked): CD40, CSF1, CCR3, CXCL12, CXCL8, CXCR4, IL38, IL36A, IL36B, IL36G, IL36RN, IL6, MMP3, PDGFB, VCAM1

Caption: Pathway analysis illustrating the link between PM2.5-associated miRNAs in extracellular vesicles and biological pathways related to cardiovascular disease. Selected miRNAs (in red) associated with long-term ambient PM2.5 levels and their experimentally validated mRNA targets (in green) as identified by the Ingenuity Pathway Analysis software. The biological pathways involved in cardiovascular disease (CVD) for all miRNA-mRNA interactions are also shown here. Solid lines represent a direct interaction and dotted lines represent an indirect interaction
